MNXR117099: memapsin 1

Reaction: a beta-amyloid precursor protein + H2O = a beta-cleaved C-terminal membrane-associated APP peptide + a beta-cleaved soluble APP peptide
Not balanced or not checked.
Compounds:
- a beta-amyloid precursor protein (MNXM10790; metacycM:Beta-amyloid-precursor-proteins)
- H2O (WATER; mnx:WATER), H2O, charge 0, SMILES [H]O[H]
- a beta-cleaved C-terminal membrane-associated APP peptide (MNXM10792; metacycM:Beta-cleaved-C-terminal-APP-Peptide)
- a beta-cleaved soluble APP peptide (MNXM10793; metacycM:Beta-cleaved-soluble-APP)
EC numbers: 3.4.23.45 (memapsin 1); 3.4.23.46 (memapsin 2)

The same reaction in each source database:
- MetaCyc RXN-11697: H2O + a beta-amyloid precursor protein => a beta-cleaved soluble APP peptide + a beta-cleaved C-terminal membrane-associated APP peptide
- MetaCyc RXN-11701: H2O + a beta-amyloid precursor protein => a beta-cleaved soluble APP peptide + a beta-cleaved C-terminal membrane-associated APP peptide
- ModelSEED rxn47683: H2O + Beta-amyloid-precursor-proteins = Beta-cleaved-C-terminal-APP-Peptide + Beta-cleaved-soluble-APP
